Extracellular exchange in Escherichia coli DH5[alpha]
Subsystem of iEC1368_DH5a, a genome-scale metabolic model of Escherichia coli DH5[alpha]. It holds 336 reactions.
The model file names no subsystems; reactions are grouped by the subsystem or pathway that their identifiers have in BiGG, VMH, KEGG or MetaCyc, so a group may be only a fragment of its pathway.

Boundary reactions, extracellular space, leaves the system: L-Idonate; L-Isoleucine; IMP; Indole; Fe-enterobactin; D-Galactarate; D-Galactonate; L-Galactonate; Myo-Inositol; Generic ferrioxamine-Fe-III; Inosine; Ferroxamine minus Fe(3); Sn-Glycero-3-phosphocholine; Galactitol; Hypoxanthine; Sn-Glycero-3-phosphoethanolamine; Glycerophosphoglycerol; Formate; D-Fructose; Fructoselysine; D-Fructuronate; L-Fucose; Sn-Glycero-3-phospho-1-inositol; Glycerophosphoserine; Isethionic acid; D-Glucose 6-phosphate; Fumarate; Fusidic acid; D-Glucose 1-phosphate; D-Galactose; Beta D-Galactose; Alpha-D-Galactose 1-phosphate; KDO(2)-lipid IV(A); D-Galacturonate; D-Glucosamine; D-Glucosamine 6-phosphate; Gamma-butyrobetaine; GDP; D-Gluconate; D-Glucarate; D-Glucuronate; D-Glucuronate 1-phosphate; L-Glutamine; L-Glutamate; D-Mannitol; L-methionine-R-sulfoxide; L-Methionine Sulfoxide; Minocycline; Myo-Inositol hexakisphosphate; S-Methyl-L-methionine; Methanesulfonate; Nitrous oxide; Nicotinate; NMN; Glycine; D-Glyceraldehyde; Glycine betaine; Glycerol; (R)-Glycerate; Glycerol 2-phosphate; Nitric oxide; D-Lactate; Nitrite; Nitrate; Novobiocin; (O16 antigen)x4 core oligosaccharide lipid A; Superoxide anion; Glycerol 3-phosphate; Glycolate; GMP; Guanosine; Oxidized glutathione; Reduced glutathione; GTP; Guanine; Octadecanoate (n-C18:0); Octadecenoate (n-C18:1); Octanoate (n-C8:0); Hydrogen; Ornithine; L-Lactate; Orotate; Phenylacetaldehyde; Hydrogen peroxide; Hydrogen sulfide; Hepta-acylated core oligosaccharide lipid A (E. coli); Phenethylamine; L-Phenylalanine; Hepta-acylated KDO(2)-lipid (A); Lactose; Hexadecanoate (n-C16:0); Protoheme; L-Leucine; (R)-Pantothenate; Hexadecenoate (n-C16:1); Mercury charged 2; L-Histidine; Propionate (n-C3:0); Propanal; Phenylpropanoate; L-Homoserine; Hexanoate (n-C6:0); Phosphonate; L-Proline; KDO(2)-lipid (A); L-Prolinylglycine; Cold adapted KDO(2)-lipid (A); D-Allose; Allantoin; AMP; D-Alanyl-D-alanine; Cytidine; Lipoate; Deoxyadenosine; DAMP; N-Acetyl-D-glucosamine(anhydrous)N-Acetylmuramic acid; L-Arabinose; Arbutin; L-Lysine; Aerobactin minus Fe3; D-Carnitine; Cytosine; Aerobactin; Cu+; L-Lyxose; L-Arginine; D-Malate; L-Ascorbate; Hydrogen cyanide; L-Asparagine; Cyanate; L-Malate; D-Cysteine; L-Cysteine; Arsenite; L-Aspartate; Biotin; Butyrate (n-C4:0); Butanesulfonate; Decanoate (n-C10:0); DCMP; Deoxycytidine; Dodecanoate (n-C12:0); DGMP; Maltose; Deoxyguanosine; Dihydroxyacetone; Cobinamide; DIMP C10H12N4O7P; Cadmium.

Boundary reactions, extracellular space, leaves the system: Maltohexaose; Cys Gly; Deoxyinosine; Dimethyl sulfide; Choline; Dimethyl sulfoxide; Dopamine; N,N'-diacetylchitobiose; Citrate; Maltopentaose; Chloramphenicol; Doxorubicin; DTMP; DUMP; CMP; Maltotriose; Core oligosaccharide lipid A; Deoxyuridine; (enterobacterial common antigen)x4 core oligosaccharide lipid A; Phosphoethanolamine KDO(2)-lipid (A); Enterochelin; Ethanolamine; Ethanesulfonate; Core oligosaccharide lipid A diphosphate; Coprogen; Coprogen unloaded (no Fe(III)); Ethanol; Maltotetraose; D-Fructose 6-phosphate; Formaldehyde; L-Carnitine; D-Mannose; D-Mannose 6-phosphate; Fe(III)dicitrate; Ferric 2,3-dihydroxybenzoylserine; 2(alpha-D-Mannosyl)-D-glycerate; Fe(III)hydroxamate; Melibiose; Fe(III)hydoxamate, unloaded; Ferrichrome; Ferrichrome minus Fe(III); Methanol; D-Methionine; Psicoselysine; L-Methionine; O-Phospho-L-serine; Acetoacetate; Acetaldehyde; N-Acetyl-D-galactosamine; N-Acetyl-D-galactosamine 1-phosphate; Putrescine; Pyridoxamine; Pyridoxal; Pyridoxine; Pyruvate; Quinate; Alpha-D-Ribose 5-phosphate; Rifampin; D-Ribose; L-Rhamnose; D-Sorbitol; D-Serine; L-Serine; (R)-Propane-1,2-diol; (S)-Propane-1,2-diol; 1,4-alpha-D-glucan; 1,5-Diaminopentane; 2',3'-Cyclic AMP; 2',3'-Cyclic CMP; 2',3'-Cyclic GMP; 2',3'-Cyclic UMP; 2,3-diaminopropionate; Meso-2,6-Diaminoheptanedioate; Shikimate; Sulfur dioxide; Sulfite; Spermidine; Succinate; Sucrose; 2-Dehydro-3-deoxy-D-gluconate; 3,4-Dihydroxyphenylacetaldehyde; 3 AMP; 3 CMP; Guanosine 3 phosphate; Sulfoacetate; D-tartrate; L-tartrate; 3-hydroxycinnamic acid; 3-Hydroxypropanoate; 3-(3-hydroxy-phenyl)propionate; Taurine; Thiocyanate; Thiamin; L-Threonine; 3 UMP; 4-Aminobutanoate; L-Threonine O-3-phosphate; Thymine; Thymidine; 4-Hydroxyphenylacetaldehyde; 5-Dehydro-D-gluconate; 5-Methylthio-D-ribose; L-alanine-D-glutamate; L-alanine-D-glutamate-meso-2,6-diaminoheptanedioate; Trimethylamine; Trimethylamine N-oxide; Trehalose; L-Tryptophan; L-alanine-D-glutamate-meso-2,6-diaminoheptanedioate-D-alanine; L-alanine-L-glutamate; Acetate; N-Acetyl-D-glucosamine; Thiosulfate; Tetradecanoate (n-C14:0); Tetradecenoate (n-C14:1); Tetracycline; N-Acetyl-D-glucosamine 1-phosphate; N-Acetyl-D-mannosamine; N-Acetylmuramate; N-Acetylneuraminate; 4-Amino-4-deoxy-L-arabinose modified core oligosaccharide lipid A; O-Acetyl-L-serine; Tyramine; L-Tyrosine; Phosphotyrosine; UDP-N-acetyl-D-glucosamine; Adenine; Adenosine; Adenosylcobalamin; UDP-N-acetyl-D-galactosamine; UDPglucose; Silver; Agmatine; 2-Oxoglutarate; Beta-Alanine; UDPgalactose; UDP-D-glucuronate; UMP; Uracil; D-Alanine; Urea; Uridine; L-Alanine; L-Valine; Xanthine; Xanthosine 5'-phosphate; Xanthosine; D-Xylose; L-Xylulose; D Arabinose.

Boundary reactions, extracellular space, leaves the system: 3 Hydroxyphenylacetic acid; 3 Nitrotyramine; 4 Hydroxyphenylacetic acid; 6 Aminopenicillanic acid; Cellobiose; D Galactosamine; 2 3 2'3' Tetrakis beta hydroxymyristoyl D glucosaminyl 1 6 beta D glucosamine 1 4' bisphosphate; O6 antigen x4 core oligosaccharide lipid A; Penicillin G; Raffinose; Salicin.

Boundary reactions, extracellular space, both ways: Potassium; D-Glucose; Manganese; Molybdate; Magnesium; Sodium; Ammonium; Nickel; O2; H+; H2O; Phosphate; Copper; Calcium; Cob(I)alamin; Chloride; CO2; Co2+; Fe2+; Iron (Fe3+); Selenate; Selenite; Sulfate; Tungstate; Zinc.